4-Methylaminobutyrate (cpd14711) in ModelSEED biochemistry

formula C5H11NO2, charge 0, mass 117.0; SMILES C[NH2+]CCCC(=O)[O-]; InChIKey AOKCDAVWJLOAHG-UHFFFAOYSA-N

Synonyms: 4-(N-methylamino)butyric acid zwitterion; 4-(methylamino)butanoate; 4-(methylamino)butyrate zwitterion; 4-methylaminobutanoate; 4-methylaminobutanoate zwitterion; 4-methylaminobutanoic acid; 4-methylaminobutanoic acid zwitterion; 4-methylaminobutyric acid

KEGG C15987; MetaCyc CPD-124; ChEBI 66882

Formed in:
- H2O + 2,6-Dihydroxypseudooxynicotine => H+ + 2,6-Dihydroxypyridine + 4-Methylaminobutyrate (rxn07346, EC 3.7.1.-, 3.7.1.19)
- 2 H2O + ATP + 1-Methyl-2-pyrrolidinone => ADP + Phosphate + H+ + 4-Methylaminobutyrate (rxn46732)
Consumed in:
- H2O + 4-Methylaminobutyrate => 2 H+ + Methanamine + 4-Oxobutanoate (rxn23354, EC 3.5.1.-)
- H2O + O2 + 4-Methylaminobutyrate => H2O2 + Formaldehyde + GABA (rxn23355, EC 1.5.3.-, 1.5.3.19)
- H2O + O2 + 4-Methylaminobutyrate => H2O2 + Methanamine + 4-Oxobutanoate (rxn40005, EC 1.5.3.21)